Wnt signaling, structure and activation: Wnt signaling is activated when glycoprotein ligands of the Wnt family bind Frizzled transmembrane receptors located at cell membrane level
The Role of Notch and Wnt Signaling in MSC Communication in Normal and Leukemic Bone Marrow Niche. Paul Takam Kamga, et al. Front Cell Dev Biol. 2020;8:599276. PMC7820188, F2

Wnt signaling, structure and activation: Wnt signaling is activated when glycoprotein ligands of the Wnt family bind Frizzled transmembrane receptors located at cell membrane level. Upon ligand binding, several cascades could be activated: (i) The Wnt/β-catenin, the ligand binds to the frizzled receptors and its coreceptors LRP5/6, which recruits the Disheveled (Dvl) protein, which in turn binds to Axin and GSK-3 proteins, leading to the disassembling of the β-catenin destruction complex, the subsequent release of β-catenin and its nuclear localization In the nucleus, β-catenin interacts with LEF/TCF transcription factors and other transcriptional activators to trigger activation of Wnt target genes. (ii) The Wnt planar cell polarity (PCP) pathway, the ligand binding on Frizzled receptors shows the recruitment of Dvl, the scaffold proteins Diego and Flamingo and the formation of a protein platform triggering the activity of Rho family GTPase proteins to regulate actin organization and cytoskeleton dynamics. (iii) the Wnt/Ca2+ which controls the levels of intracellular Ca2+. Upon ligand binding, Dvl is recruited and a G-coupled protein is also recruited, which subsequently activate the phospholipase C, whose role consists in the cleavage of phosphatidylinositol-4, 5-bisphosphate (PIP2) into inositol-1, 4, 5-trisphosphate (IP3) and diacylglycerol (DAG). The IP3 diffuses in the cytoplasm to induce Ca2+ release by cytoplasmic organelles. Ca2+ increase activates the Ca2+ -dependent kinases.

Possible Homo sapiens genes, matched automatically to the figure's text: RHO, CDC42, APC
